MNXR157220: Exchange of ValSerArg

Reaction: Valyl-Seryl-Arginine [side 1] = Valyl-Seryl-Arginine [side 2]
Mass and charge balanced. Transport between compartments.
Compounds:
- Valyl-Seryl-Arginine (MNXM744979; biggM:valserarg), C14H29N6O5, charge 1, SMILES CC(C)[C@@H](N)C(=O)N[C@@H](CO)C(=O)N[C@H](CCCNC(N)=[NH2+])C(=O)O

The same reaction in each source database:
- BiGG EX_valserarg_e (Exchange of ValSerArg): Valyl-Seryl-Arginine [model boundary] = Valyl-Seryl-Arginine [extracellular]
